RHEA:22268: streptomycin 6-kinase

Enzyme classification: EC 2.7.1.72, streptomycin 6-kinase
Equation: streptomycin + ATP = streptomycin 6-phosphate + ADP + H(+)
Left side:
- streptomycin [streptomycin(3+)]: CHEBI:58007; formula C21H42N7O12, charge 3; SMILES C[NH2+][C@@H]1[C@H](O[C@H]2[C@H](O[C@H]3[C@H](O)[C@@H](O)[C@H](NC(N)=[NH2+])[C@@H](O)[C@@H]3NC(N)=[NH2+])O[C@@H](C)[C@]2(O)C=O)O[C@@H](CO)[C@H](O)[C@H]1O
- ATP [ATP(4−)]: CHEBI:30616; formula C10H12N5O13P3, charge -4; SMILES Nc1ncnc2c1ncn2[C@@H]1O[C@H](COP(=O)([O-])OP(=O)([O-])OP(=O)([O-])[O-])[C@@H](O)[C@H]1O
Right side:
- streptomycin 6-phosphate [streptomycin 6-phosphate(1+)]: CHEBI:57787; formula C21H41N7O15P, charge 1; SMILES C[NH2+][C@@H]1[C@H](O[C@H]2[C@H](O[C@H]3[C@H](O)[C@@H](OP(=O)([O-])[O-])[C@H](NC(N)=[NH2+])[C@@H](O)[C@@H]3NC(N)=[NH2+])O[C@@H](C)[C@]2(O)C=O)O[C@@H](CO)[C@H](O)[C@H]1O
- ADP [ADP(3−)]: CHEBI:456216; formula C10H12N5O10P2, charge -3; SMILES Nc1ncnc2c1ncn2[C@@H]1O[C@H](COP(=O)([O-])OP(=O)([O-])[O-])[C@@H](O)[C@H]1O
- H(+) [hydron]: CHEBI:15378; formula H, charge 1; SMILES [H+]
Reaction SMILES (left to right): C[NH2+][C@@H]1[C@H](O[C@H]2[C@H](O[C@H]3[C@H](O)[C@@H](O)[C@H](NC(N)=[NH2+])[C@@H](O)[C@@H]3NC(N)=[NH2+])O[C@@H](C)[C@]2(O)C=O)O[C@@H](CO)[C@H](O)[C@H]1O.NC1=NC=NC2=C1N=CN2[C@@H]1O[C@H](COP(=O)([O-])OP(=O)([O-])OP(=O)([O-])[O-])[C@@H](O)[C@H]1O>>C[NH2+][C@@H]1[C@H](O[C@H]2[C@H](O[C@H]3[C@H](O)[C@@H](OP(=O)([O-])[O-])[C@H](NC(N)=[NH2+])[C@@H](O)[C@@H]3NC(N)=[NH2+])O[C@@H](C)[C@]2(O)C=O)O[C@@H](CO)[C@H](O)[C@H]1O.NC1=NC=NC2=C1N=CN2[C@@H]1O[C@H](COP(=O)([O-])OP(=O)([O-])[O-])[C@@H](O)[C@H]1O.[H+]
Status: approved, chemically balanced.
Gene Ontology function: GO:0050300 aminoglycoside 6-kinase activity
Cross-references: MetaCyc STREPTOMYCIN-6-KINASE-RXN; KEGG R02225

Enzymes curated in Swiss-Prot (2 proteins, 2 organisms):
- Streptomyces glaucescens: sph, Streptomycin 6-kinase (P18622)
- Streptomyces griseus: aphD, Streptomycin 6-kinase (P08077)

Literature: PMID:4121456, PMID:6313852
